KRS1 (SGD:S000002444)
Organism: Saccharomyces cerevisiae S288C
Type: Gene Ontology causal activity model

Annotated activities:
- KRS1 has lysine-tRNA ligase activity [PMID 3888626, PMID 7628447]
- KRS1 has mRNA binding [PMID 23222640]
- KRS1 has no recorded biological process [GO_REF:0000015]
Other statements:
- KRS1 (located in cytoplasm) [PMID 330225]